Pathway figure: TSLP regulates mitochondrial ROS-induced mitophagy via histone modification in human monocytes
Paper: TSLP regulates mitochondrial ROS-induced mitophagy via histone modification in human monocytes. Yi-Ching Lin, et al. Cell Biosci. 2022;12:32. PMC8925056, F8
Automatic matches of the figure's words to Homo sapiens gene names (unchecked): TSLP, SDHA, PINK1, CXCL10, CCL1, CCL22
Automatic matches of the figure's words to Mus musculus gene names (unchecked): Tslp, H3, Sdha, H20, Pink1, Cxcl10, Ccl1, Ccl22

Caption: The proposed intracellular mechanisms underlying TSLP-mediated regulation of ROS production and mitophagy in human monocytes. TSLP increased ROS production, regulated mitochondrial biogenesis and mitophagy, and then shifted M1/M2 chemokine expression via the AMPK signaling pathway and histone modification in human monocytes
